TRAPPC12 (Homo sapiens): relations recorded in Comparative Toxicogenomics Database
Pathway Commons computed the links between genes from records about chemicals. Many just mean that two genes share a chemical or a treatment in the cited papers.

TRAPPC12 has its state changed by ABCB1 [PMID 25728017, 28903495]; ALAD [PMID 16341691, 19515364, 20510440, 28903495, 30025905, 30081045]; ALDH2 [PMID 28212632, 28903495]; BACH1 [PMID 28903495, 36096218]; GCLM [PMID 25728017, 28903495]; GSTT1 [PMID 25728017, 28903495]; HECTD4 [PMID 28212632, 28903495]; MT2A [PMID 22005883, 28903495]; MYL2 [PMID 28212632, 28903495]; SLC11A2 [PMID 25483413, 28903495]; SLC4A7 [PMID 17687451, 28903495]; STIM1 [PMID 24953315, 28903495]; TRPC1 [PMID 24953315, 28903495]; VDR [PMID 19515364, 20692022, 23433214, 28903495].
TRAPPC12 is affected by (-)-epigallocatechin 3-gallate [PMID 22079256]; Aflatoxin B2 alpha [PMID 30157460]; FR900359 [PMID 37730182]; aflatoxin B1 [PMID 30157460]; benzo[a]pyrene [PMID 27901495, 30157460]; benzo[e]pyrene [PMID 30157460]; bisphenol A [PMID 31601247]; bisphenol F [PMID 31601247]; caffeine [PMID 35688186]; copper(II) sulfate [PMID 19549813]; cyclosporin A [PMID 27989131]; fulvestrant [PMID 31601247]; ivermectin [PMID 32959892]; lead(0) [PMID 28903495]; methapyrilene [PMID 30157460]; methylmercury chloride [PMID 28001369]; nickel atom [PMID 23195993]; ozone [PMID 35430440]; paracetamol [PMID 21420995]; potassium chromate [PMID 22079256]; valproic acid [PMID 29154799].